iYali: Glycerophospholipid metabolism
Organism: Yarrowia lipolytica
40 reactions and 26 genes.

- phosphatidate + CTP + H+ <=> CDP-diacylglycerol + diphosphate in the mitochondrial membrane. CDP-diacylglycerol synthase (EC 2.7.7.41), encoded by YALI0E14443g. Reaction included due to bidirectional BLAST with S. cerevisiae gene, collapsed lipid metabolism
- phosphatidylglycerol + CDP-diacylglycerol => cardiolipin + H+ + CMP in the mitochondrial membrane. cardiolipin synthase (EC 2.7.8.-), encoded by YALI0F23837g. Reaction included due to bidirectional BLAST with S. cerevisiae gene, collapsed lipid metabolism
- cardiolipin + H2O => monolysocardiolipin + fatty acid + H+ in the mitochondrial membrane. CL phospholipase (EC 3.5.1.-), encoded by YALI0D17842g. PMID 22345606. Reaction included due to bidirectional BLAST with S. cerevisiae gene, collapsed lipid metabolism
- monolysocardiolipin + phosphatidylcholine <=> cardiolipin + 1-acylglycerophosphocholine in the mitochondrial membrane. MLCL:PC acyltransferase (EC 2.3.1.23), encoded by YALI0C14036g. PMID 22345606. Reaction included due to bidirectional BLAST with S. cerevisiae gene, collapsed lipid metabolism
- CDP-diacylglycerol + glycerol 3-phosphate => 3-(3-sn-phosphatidyl)-sn-glycerol 1-phosphate + H+ + CMP in the mitochondrial membrane. phosphatidylglycerolphosphate synthase (EC 2.7.8.5), encoded by YALI0E14102g. Reaction included due to bidirectional BLAST with S. cerevisiae gene, collapsed lipid metabolism
- 3-(3-sn-phosphatidyl)-sn-glycerol 1-phosphate + H2O => phosphatidylglycerol + phosphate in the mitochondrial membrane. PGP phosphatase (EC 3.1.3.27), encoded by YALI0A14157g. PMID 22345606. Reaction included due to bidirectional BLAST with S. cerevisiae gene, collapsed lipid metabolism
- phosphatidylglycerol + H2O => diglyceride + H+ + glycerol 3-phosphate in the mitochondrial membrane. PG phospholipase C (EC 3.1.4.-), encoded by YALI0F08217g. PMID 22345606. Reaction included due to bidirectional BLAST with S. cerevisiae gene, collapsed lipid metabolism
- diglyceride + CDP-ethanolamine => H+ + CMP + phosphatidylethanolamine in the endoplasmic reticulum membrane. choline/ethanolaminephosphotransferase (EC 2.7.8.1), encoded by YALI0C10989g. Reaction included due to bidirectional BLAST with S. cerevisiae gene, collapsed lipid metabolism
- S-adenosyl-L-methionine + phosphatidylethanolamine => phosphatidyl-N-methylethanolamine + H+ + S-adenosyl-L-homocysteine in the endoplasmic reticulum membrane. phosphatidylethanolamine methyltransferase (EC 2.1.1.17), encoded by YALI0E06061g or YALI0E12441g. Reaction included due to bidirectional BLAST with S. cerevisiae gene, collapsed lipid metabolism
- phosphatidyl-N-methylethanolamine + S-adenosyl-L-methionine => phosphatidyl-N,N-dimethylethanolamine + H+ + S-adenosyl-L-homocysteine in the endoplasmic reticulum membrane. phospholipid methyltransferase (EC 2.1.1.71), encoded by YALI0E12441g. Reaction included due to bidirectional BLAST with S. cerevisiae gene, collapsed lipid metabolism
- phosphatidyl-N,N-dimethylethanolamine + S-adenosyl-L-methionine => H+ + S-adenosyl-L-homocysteine + phosphatidylcholine in the endoplasmic reticulum membrane. phospholipid methyltransferase (EC 2.1.1.71), encoded by YALI0E12441g. Reaction included due to bidirectional BLAST with S. cerevisiae gene, collapsed lipid metabolism
- H2O + phosphatidylcholine => 1-acylglycerophosphocholine + fatty acid + H+ in the endoplasmic reticulum membrane. PC phospholipase B (EC 3.1.1.5), encoded by YALI0B11044g. PMID 22345606. Reaction included due to bidirectional BLAST with S. cerevisiae gene, collapsed lipid metabolism
- 1-acylglycerophosphocholine + H2O => fatty acid + H+ + sn-glycero-3-phosphocholine in the endoplasmic reticulum membrane. LPC phospholipase B (EC 3.1.1.5), encoded by YALI0B11044g. PMID 22345606. Reaction included due to bidirectional BLAST with S. cerevisiae gene, collapsed lipid metabolism
- diglyceride + CDP-choline => H+ + CMP + phosphatidylcholine in the endoplasmic reticulum membrane. cholinephosphotransferase (EC 2.7.8.2), encoded by YALI0C10989g. Reaction included due to bidirectional BLAST with S. cerevisiae gene, collapsed lipid metabolism
- ATP + ethanolamine => ADP + H+ + O-phosphoethanolamine in the cytoplasm. ethanolamine kinase (EC 2.7.1.32, 2.7.1.82), encoded by YALI0E16907g. PMID 9506987. KEGG R01468. Reaction included due to orthology with S. cerevisiae gene, added by getModelFromHomology
- FAD + glycerol 3-phosphate => dihydroxyacetone phosphate + FADH2 in the mitochondrion. glycerol-3-phosphate dehydrogenase (fad) (EC 1.1.5.3), encoded by YALI0B13970g. KEGG R00848. Reaction included due to orthology and bidirectional BLAST with S. cerevisiae gene, added by getModelFromHomology
- acyl-CoA + dihydroxyacetone phosphate => acylglycerone phosphate + CoA in the endoplasmic reticulum membrane. glycerol-3-phosphate/dihydroxyacetone phosphate acyltransferase (EC 2.3.1.42), encoded by YALI0C00209g. Reaction included due to bidirectional BLAST with S. cerevisiae gene, collapsed lipid metabolism
- acyl-CoA + dihydroxyacetone phosphate => acylglycerone phosphate + CoA in the lipid particle. glycerol-3-phosphate/dihydroxyacetone phosphate acyltransferase (EC 2.3.1.42), encoded by YALI0C00209g. Reaction included due to bidirectional BLAST with S. cerevisiae gene, collapsed lipid metabolism
- acylglycerone phosphate + H+ + NADPH <=> 1-acyl-sn-glycerol 3-phosphate + NADP(+) in the lipid particle. acyldihydroxyacetonephosphate reductase, no gene assigned. Reaction curated by previous model reconstruction (iNL895, iYL619_PCP, etc.)
- acyl-CoA + glycerol 3-phosphate => 1-acyl-sn-glycerol 3-phosphate + CoA in the endoplasmic reticulum membrane. glycerol-3-phosphate/dihydroxyacetone phosphate acyltransferase (EC 2.3.1.15), encoded by YALI0C00209g. Reaction included due to bidirectional BLAST with S. cerevisiae gene, collapsed lipid metabolism
- H2O + sn-glycero-3-phosphocholine => choline + glycerol 3-phosphate + H+ in the cytoplasm. glycerophosphodiester phosphodiesterase (glycerophosphocholine) (EC 3.1.4.46), encoded by YALI0E32791g. PMID 16141200. KEGG R01030. Reaction included due to orthology with S. cerevisiae gene, added by getModelFromHomology
- ATP + choline => ADP + choline phosphate + H+ in the cytoplasm. choline kinase (EC 2.7.1.32), encoded by YALI0E16907g. PMID 10329685. KEGG R01021. Reaction included due to orthology with S. cerevisiae gene, added by getModelFromHomology
- phosphatidyl-L-serine + H+ => phosphatidylethanolamine + CO2 in the mitochondrial membrane. phosphatidylserine decarboxylase (EC 4.1.1.65), encoded by YALI0D21604g. Reaction included due to bidirectional BLAST with S. cerevisiae gene, collapsed lipid metabolism
- phosphatidyl-L-serine + H+ => phosphatidylethanolamine + CO2 in the Golgi membrane. phosphatidylserine decarboxylase (EC 4.1.1.65), encoded by YALI0D03480g. Reaction included due to bidirectional BLAST with S. cerevisiae gene, collapsed lipid metabolism
- phosphatidyl-L-serine + H+ => phosphatidylethanolamine + CO2 in the vacuolar membrane. phosphatidylserine decarboxylase (EC 4.1.1.65), encoded by YALI0D03480g. Reaction included due to bidirectional BLAST with S. cerevisiae gene, collapsed lipid metabolism
- phosphatidylcholine + H2O => phosphatidate + choline + H+ in the cell envelope. phospholipase D, encoded by YALI0E18898g. Reaction included due to bidirectional BLAST with S. cerevisiae gene, collapsed lipid metabolism
- diglyceride + CTP => phosphatidate + H+ + CDP in the endoplasmic reticulum membrane. DAG kinase (EC 2.7.1.174), encoded by YALI0F19052g. PMID 22345606. Reaction included due to bidirectional BLAST with S. cerevisiae gene, collapsed lipid metabolism
- phosphatidate + H+ + CTP <=> CDP-diacylglycerol + diphosphate in the endoplasmic reticulum membrane. CDP-diacylglycerol synthase (EC 2.7.7.41), encoded by YALI0E14443g. Reaction included due to bidirectional BLAST with S. cerevisiae gene, collapsed lipid metabolism
- CDP-diacylglycerol + myo-inositol => 1-phosphatidyl-1D-myo-inositol + H+ + CMP in the endoplasmic reticulum membrane. phosphatidylinositol synthase (EC 2.7.8.11), encoded by YALI0F20328g. Reaction included due to bidirectional BLAST with S. cerevisiae gene, collapsed lipid metabolism
- CDP-diacylglycerol + L-serine => H+ + CMP + phosphatidyl-L-serine in the endoplasmic reticulum membrane. PS synthase (EC 2.7.8.8), encoded by YALI0D08514g. Reaction included due to bidirectional BLAST with S. cerevisiae gene, collapsed lipid metabolism
- phosphatidylcholine + H2O => 1-acylglycerophosphocholine + fatty acid + H+ in the cell envelope. PC phospholipase B (EC 3.1.1.5), encoded by YALI0E16060g or YALI0D08206g or YALI0B01771g or YALI0E22462g. PMID 22345606. Reaction included due to bidirectional BLAST with S. cerevisiae gene, collapsed lipid metabolism
- 1-acylglycerophosphocholine + H2O => fatty acid + H+ + sn-glycero-3-phosphocholine in the cell envelope. LPC phospholipase B (EC 3.1.1.5), encoded by YALI0E16060g or YALI0D08206g or YALI0B01771g or YALI0E22462g. PMID 22345606. Reaction included due to bidirectional BLAST with S. cerevisiae gene, collapsed lipid metabolism
- phosphatidylethanolamine + H2O => fatty acid + 1-acylglycerophosphoethanolamine + H+ in the cell envelope. PE phospholipase B (EC 3.1.1.5), encoded by YALI0E16060g or YALI0D08206g or YALI0B01771g or YALI0E22462g. PMID 22345606. Reaction included due to bidirectional BLAST with S. cerevisiae gene, collapsed lipid metabolism
- 1-acylglycerophosphoethanolamine + H2O => fatty acid + H+ + sn-glycero-3-phosphoethanolamine in the cell envelope. LPE phospholipase B (EC 3.1.1.5), encoded by YALI0E16060g or YALI0D08206g or YALI0B01771g or YALI0E22462g. PMID 22345606. Reaction included due to bidirectional BLAST with S. cerevisiae gene, collapsed lipid metabolism
- phosphatidyl-L-serine + H2O => fatty acid + 1-acylglycerophosphoserine + H+ in the cell envelope. PS phospholipase B (EC 3.1.1.5), encoded by YALI0E16060g or YALI0D08206g or YALI0B01771g or YALI0E22462g. PMID 22345606. Reaction included due to bidirectional BLAST with S. cerevisiae gene, collapsed lipid metabolism
- 1-acylglycerophosphoserine + H2O => fatty acid + H+ + sn-glycero-3-phosphoserine in the cell envelope. LPS phospholipase B (EC 3.1.1.5), encoded by YALI0E16060g or YALI0D08206g or YALI0B01771g or YALI0E22462g. PMID 22345606. Reaction included due to bidirectional BLAST with S. cerevisiae gene, collapsed lipid metabolism
- 1-phosphatidyl-1D-myo-inositol + H2O => fatty acid + 1-acylglycerophosphoinositol + H+ in the cell envelope. PI phospholipase B (EC 3.1.1.5), encoded by YALI0E16060g or YALI0D08206g or YALI0B01771g or YALI0E22462g. PMID 22345606. Reaction included due to bidirectional BLAST with S. cerevisiae gene, collapsed lipid metabolism
- 1-acylglycerophosphoinositol + H2O => fatty acid + H+ + 1-(sn-glycero-3-phospho)-1D-myo-inositol in the cell envelope. LPI phospholipase B (EC 3.1.1.5), encoded by YALI0E16060g or YALI0D08206g or YALI0B01771g or YALI0E22462g. PMID 22345606. Reaction included due to bidirectional BLAST with S. cerevisiae gene, collapsed lipid metabolism
- 1,2-diacylglycerol 3-diphosphate + H2O => phosphatidate + phosphate + H+ in the vacuolar membrane. DGPP phosphatase (EC 3.1.3.4, 3.1.3.81), encoded by YALI0B14531g. PMID 22345606. Reaction included due to bidirectional BLAST with S. cerevisiae gene, collapsed lipid metabolism
- 1-acyl-sn-glycerol 3-phosphate + H2O => 1-monoglyceride + phosphate in the vacuolar membrane. lysoPA phosphatase, vacuolar membrane (EC 3.1.3.4, 3.1.3.81), encoded by YALI0B14531g. PMID 22345606. Reaction included due to bidirectional BLAST with S. cerevisiae gene, collapsed lipid metabolism

Genes: YALI0F23837g, YALI0E14443g, YALI0E16907g, YALI0C10989g, YALI0B13970g, YALI0C00209g, YALI0E32791g, YALI0E06061g, YALI0E12441g, YALI0E14102g, YALI0F20328g, YALI0D21604g, YALI0D03480g, YALI0D08514g, YALI0E18898g, YALI0F19052g, YALI0A14157g, YALI0D17842g, YALI0C14036g, YALI0B11044g, YALI0E16060g, YALI0D08206g, YALI0B01771g, YALI0E22462g, YALI0F08217g, YALI0B14531g